UTP(in) + GDP(out) = UTP(out) + GDP(in)
Rhea reaction RHEA:73551

Left side:
- UTP [UTP(4−)] (inside): CHEBI:46398; formula C9H11N2O15P3, charge -4; SMILES O=c1ccn([C@@H]2O[C@H](COP(=O)([O-])OP(=O)([O-])OP(=O)([O-])[O-])[C@@H](O)[C@H]2O)c(=O)[nH]1
- GDP [GDP(3−)] (outside): CHEBI:58189; formula C10H12N5O11P2, charge -3; SMILES Nc1nc2c(ncn2[C@@H]2O[C@H](COP(=O)([O-])OP(=O)([O-])[O-])[C@@H](O)[C@H]2O)c(=O)[nH]1
Right side:
- UTP [UTP(4−)] (outside): CHEBI:46398; formula C9H11N2O15P3, charge -4; SMILES O=c1ccn([C@@H]2O[C@H](COP(=O)([O-])OP(=O)([O-])OP(=O)([O-])[O-])[C@@H](O)[C@H]2O)c(=O)[nH]1
- GDP [GDP(3−)] (inside): CHEBI:58189; formula C10H12N5O11P2, charge -3; SMILES Nc1nc2c(ncn2[C@@H]2O[C@H](COP(=O)([O-])OP(=O)([O-])[O-])[C@@H](O)[C@H]2O)c(=O)[nH]1
Reaction SMILES (left to right): O=C1C=CN([C@@H]2O[C@H](COP(=O)([O-])OP(=O)([O-])OP(=O)([O-])[O-])[C@@H](O)[C@H]2O)C(=O)N1.NC1=NC2=C(N=CN2[C@@H]2O[C@H](COP(=O)([O-])OP(=O)([O-])[O-])[C@@H](O)[C@H]2O)C(=O)N1>>O=C1C=CN([C@@H]2O[C@H](COP(=O)([O-])OP(=O)([O-])OP(=O)([O-])[O-])[C@@H](O)[C@H]2O)C(=O)N1.NC1=NC2=C(N=CN2[C@@H]2O[C@H](COP(=O)([O-])OP(=O)([O-])[O-])[C@@H](O)[C@H]2O)C(=O)N1
Status: approved, transport across a membrane, chemically balanced.

Enzymes curated in Swiss-Prot (3 proteins, 3 organisms):
- Homo sapiens (Human): SLC25A33, Solute carrier family 25 member 33 (Q9BSK2; experimental; PMID:25320081)
- Bos taurus (Bovine): SLC25A33, Solute carrier family 25 member 33 (Q1LZB3; by similarity)
- Mus musculus (Mouse): Slc25a33, Solute carrier family 25 member 33 (Q3TZX3; by similarity)

Literature: PMID:25320081
